Curated chemical-gene interactions, Comparative Toxicogenomics Database
Organism: Meleagris gallopavo

Interactions in context:
- GSTA1.1 protein results in increased glutathionylation of the compound (PMID 21876218)
- GSTA1.2 protein results in increased glutathionylation of the compound (PMID 21876218)
- GSTA1.3 protein results in increased glutathionylation of the compound (PMID 21876218)
- GSTA2 protein results in increased glutathionylation of the compound (PMID 21876218)
- GSTA3 protein results in increased glutathionylation of the compound (PMID 21876218)
- GSTA4 protein results in increased glutathionylation of the compound (PMID 21876218)

Compound: 1,2-dichloro-4-nitrobenzene (MeSH C028328)
